Relations between molecules in a Homo sapiens pathway from NCI Pathway Interaction Database.
These relations were computed from reaction records, so a cited paper may support only one of the underlying steps.

GTP affects DIAPH1 [PMID 9482732, 10436006, 11278519, 12034774, 15866170, 17940061 and 2 more].
manganese(2+) affects ILK [PMID 15823093, 17107957, 17617665, 20827300].
sphingosine 1-phosphate affects RAC1 [PMID 7627555, 9808620, 9854026, 9860979, 10640397, 10727406 and 50 more].
AKT1 changes the state of RAC1 [PMID 7627555, 9808620, 9860979, 10617634, 10727406, 11257116 and 45 more].
ARHGEF6 changes the state of CDC42 [PMID 1429634, 1439791, 1956381, 7479768, 7721814, 7753201 and 132 more]; RAC1 [PMID 7479768, 7627555, 7721814, 7753201, 7980444, 8276860 and 203 more].
ARHGEF7 changes the state of CDC42 [PMID 1429634, 1439791, 1956381, 8798610, 8969170, 10523665 and 52 more]; RAC1 [PMID 7479768, 7627555, 7721814, 7753201, 7980444, 8276860 and 201 more].
GIT2 changes the state of RAC1 [PMID 7627555, 9808620, 9860979, 10727406, 11257116, 11335711 and 39 more].
GSK3B changes the state of JUN [PMID 1516134, 1846781, 7744008, 10523630, 11114721, 16023596 and 24 more].
ILK changes the state of AKT1 [PMID 8978681, 9228007, 9445477, 9690513, 9722592, 9736715 and 1254 more]; ARHGEF6 [PMID 15005707, 15897874, 16517730]; AURKA, CKAP5, TACC3 [PMID 18283114, 18327965, 20838383]; CREB1 [PMID 10915780, 11002419]; CTNNB1 [PMID 9539744, 10318916]; GSK3B [PMID 9736715, 12629168, 15207235, 16799642, 17107957, 17182785 and 4 more]; IQGAP1 [PMID 20951348]; PARP1 [PMID 18773488]; RAC1 [PMID 7627555, 9808620, 9860979, 10727406, 11257116, 11335711 and 39 more].
IQGAP1 changes the state of DIAPH1 [PMID 9482732, 10436006, 11278519, 12034774, 15866170, 20951348].
NCK2 changes the state of CDC42 [PMID 11817894, 14724572, 15005707, 15788770, 15897874, 16517730 and 3 more].
Each of PARVB, PARVG changes the state of ARHGEF6 [PMID 15005707, 15897874, 16517730].
RHOG changes the state of RAC1 [PMID 1374684, 1381348, 2466336, 2833705, 7543144, 7624799 and 167 more].
RICTOR changes the state of AKT1 [PMID 9736715, 10570282, 10574698, 10949937, 11136732, 11313365 and 28 more].
Each of RUVBL1, RUVBL2 changes the state of ILK [PMID 18283114, 18327965, 20838383].
XPO1 changes the state of ILK [PMID 18635968].
ILK controls phosphorylation of AKT1 [PMID 8978681, 9228007, 9445477, 9690513, 9722592, 9736715 and 1253 more]; GSK3B [PMID 9736715, 12629168, 15207235, 16799642, 17107957, 17182785 and 3 more]; MYL9 [PMID 11278951, 20827300]; NACA [PMID 15299025]; PPP1R12A [PMID 12030846, 15823093]; PPP1R14A [PMID 11287002, 12144526, 12495628, 12563012, 12604330, 12804574 and 10 more]; PPP1R14B [PMID 10606530, 12144526, 12804574, 16397254, 18212344, 23312004 and 1 more]; PPP1R14C [PMID 12804574, 18212344, 23312004, 24719451, 25531779, 35090098].
ILKAP controls phosphorylation of ILK [PMID 11331582, 14990992].
Each of LIMS1, PARVA controls phosphorylation of AKT1 [PMID 9736715, 10574698, 10949937, 11313365, 12445202, 14551191 and 4 more].
RICTOR controls phosphorylation of AKT1 [PMID 9736715, 10570282, 10574698, 10949937, 11136732, 11313365 and 27 more].
XPO1 controls transport of ILK [PMID 18635968].
CREB1 controls expression of CCND1 [PMID 7559524, 9990041, 10201372, 10318916, 10500157, 10915780 and 12 more].
PARP1 controls expression of SNAI1, ZEB1 [PMID 18773488].
Found in complexes with one another: ILK, LIMS1, PARVA, PXN [PMID 20717960].
Found in complexes with one another: ACTN1, ILK, LIMS1, PARVB [PMID 15159419, 15897874].
Found in complexes with one another: ILK, LIMS1, PARVA, TNS1.
Found in complexes with one another: ILK, LIMS1, PARVA, ZYX.
Found in complexes with one another: ARHGEF7, GIT2, ILK [PMID 11157752].
Found in complexes with one another: CDC37, HSP90AA1, ILK [PMID 14681455, 14743216, 15001580, 15882985, 18359116, 19387550].
Found in complexes with one another: ELMO2, ILK, RHOG.
Found in complexes with one another: ILK, LIMS2, PARVA [PMID 20717960].
Found in complexes with one another: ILK, LIMS1, NCK2.
Found in complexes with one another: ILK, PARVG.
Found in complexes with one another: ILK, RICTOR.
Found in complexes with one another: AURKA, CKAP5, TACC3 [PMID 14603251].

Genes (45): ACTN1, AKT1, ARHGEF6, ARHGEF7, AURKA, CCND1, CDC37, CDC42, CKAP5, CREB1, CTNNB1, DIAPH1, ELMO2, GIT2, GSK3B, HSP90AA1, ILK, ILKAP, IQGAP1, JUN, LIMS1, LIMS2, MYL9, NACA, NCK2, PARP1, PARVA, PARVB, PARVG, PPP1R12A, PPP1R14A, PPP1R14B, PPP1R14C, PXN, RAC1, RHOG, RICTOR, RUVBL1, RUVBL2, SNAI1, TACC3, TNS1, XPO1, ZEB1, ZYX
Small molecules (3): GTP; manganese(2+); sphingosine 1-phosphate

Pathway: Integrin-linked kinase signaling